MNXR125242: Peptide exchange

Reaction: Peptide [side 1] = Peptide [side 2]
Mass and charge balanced. Transport between compartments.
Compounds:
- Peptide (MNXM729068; biggM:pepd)

The same reaction in each source database:
- BiGG EX_pepd_e (Peptide exchange): Peptide C2H4NO2RC2H2NOR [model boundary] = Peptide C2H4NO2RC2H2NOR [extracellular]
